MNXR170101: (2E,6E)-farnesyl-diphosphate diphosphate-lyase [cyclizing, (+)-isoafricanol-forming]

Reaction: diphosphate + (+)-isoafricanol = (2E,6E)-farnesyl diphosphate + H2O
Mass and charge balanced.
Compounds:
- diphosphate (MNXM11; chebi:33019), HO7P2, charge -3, SMILES [H]OP(=O)([O-])OP(=O)([O-])[O-]
- (+)-isoafricanol (MNXM745300; chebi:137522), C15H26O, charge 0, SMILES C[C@@H]1CC[C@H]2[C@]3(C)C[C@@H]3CC(C)(C)C[C@@]12O
- (2E,6E)-farnesyl diphosphate (MNXM1363833; chebi:175763), C15H25O7P2, charge -3, SMILES CC(C)=CCC/C(C)=C/CC/C(C)=C/COP(=O)([O-])OP(=O)([O-])[O-]
- H2O (WATER; mnx:WATER), H2O, charge 0, SMILES [H]O[H]
EC numbers: 4.2.3.157 ((+)-isoafricanol synthase)

The same reaction in each source database:
- KEGG R11822 ((2E,6E)-farnesyl-diphosphate diphosphate-lyase [cyclizing, (+)-isoafricanol-forming]): trans,trans-Farnesyl diphosphate + H2O <=> (+)-Isoafricanol + Diphosphate
- MetaCyc RXN-18784: (2E,6E)-farnesyl diphosphate + H2O => (+)-isoafricanol + diphosphate
- Rhea 53616: (2E,6E)-farnesyl diphosphate + H2O = (+)-isoafricanol + diphosphate
- ModelSEED rxn42047: H2O + Farnesyldiphosphate = PPi + H+ + (+)-isoafricanol
